Deleted entry
EC 1.13.11.42
Class: Oxidoreductases > Acting on single donors with incorporation of molecular oxygen (oxygenases) > With incorporation of two atoms of oxygen

[Comment]
- Deleted entry: indoleamine-pyrrole 2,3-dioxygenase. The enzyme was identical to EC 1.13.11.11, tryptophan 2,3-dioxygenase

[History]
- EC 1.13.11.42 created 1992, deleted 2006
